Relations of Homo sapiens GMPR2 in Recon X, through Pathway Commons
The pairs below are inferred automatically from reactions and complexes. Any citations are for those, not for the pair itself.

GMPR2 catalyses a step that follows the step catalysed by GMPS [PMID 218932, 7706277, 8089153, 8188226, 12009299, 16359702]; GNE [PMID 4310599, 8188226, 11278832, 12009299]; GUK1 [PMID 8188226, 12009299]; HPRT1 [PMID 3008106, 6093778, 6853490, 8188226, 9132023, 12009299]; PDE10A [PMID 218932, 8188226, 8557689, 8786098, 8884271, 9210593 and 16 more]; PDE11A [PMID 218932, 8188226, 8557689, 8786098, 8884271, 9210593 and 16 more]; PDE1B [PMID 218932, 8188226, 8557689, 8786098, 8884271, 9210593 and 16 more]; PDE1C [PMID 8188226, 8786098, 8884271, 9210593, 9419816, 9624146 and 12 more]; PDE3A [PMID 8188226, 8786098, 8884271, 9210593, 9419816, 9624146 and 12 more]; PDE5A [PMID 218932, 8188226, 8557689, 8786098, 8884271, 9210593 and 16 more]; PDE6A [PMID 218932, 1720239, 1722240, 2155175, 2161380, 2473195 and 28 more]; PDE6B [PMID 218932, 1720239, 1722240, 2155175, 2161380, 2473195 and 28 more]; PDE6C [PMID 8188226, 8786098, 8884271, 9210593, 9419816, 9624146 and 12 more]; PDE6D [PMID 8188226, 8786098, 8884271, 9210593, 9419816, 9624146 and 12 more]; PDE6G [PMID 218932, 1720239, 1722240, 2155175, 2161380, 2473195 and 28 more]; PDE6H [PMID 8188226, 8786098, 8884271, 9210593, 9419816, 9624146 and 12 more].
GMPR2 catalyses a step that precedes the step catalysed by ADSS2 [PMID 218932, 1592113, 8188226, 12009299, 15786719, 16359702]; ATIC [PMID 8188226, 9378707, 11948179, 12009299, 14966129]; CTPS1 [PMID 8188226, 12009299]; DCTD [PMID 7642519, 7685356, 8188226, 12009299]; GLUL [PMID 218932, 8188226, 12009299, 16267323, 16359702, 18005987]; HIBCH [PMID 3888072, 8188226, 12009299]; IMPDH1 [PMID 218932, 7903306, 8188226, 12009299, 16359702, 16464785]; IMPDH2 [PMID 218932, 7903306, 8188226, 12009299, 16359702, 16464785]; LGSN [PMID 8188226, 12009299]; NT5C2 [PMID 218932, 1383219, 2159925, 2549385, 2848805, 8188226 and 7 more]; PNPO [PMID 6380540, 8188226, 12009299]; RHBG [PMID 1417776, 8188226, 8595899, 10444453, 11024028, 12009299 and 3 more]; SLC12A1 [PMID 7629105, 8188226, 8640224, 10617769, 12009299, 12657561 and 1 more]; SLC12A4 [PMID 8188226, 8663127, 10187864, 10347194, 10600773, 12009299 and 2 more]; SLC12A6 [PMID 8188226, 8663127, 10187864, 10347194, 10600773, 12009299 and 2 more]; SLC12A7 [PMID 8188226, 8663127, 10187864, 10347194, 10600773, 12009299 and 2 more]; SLC24A2 [PMID 8188226, 9478004, 10484410, 10662833, 11294880, 12009299 and 2 more]; SLC9A1 [PMID 2536298, 2581505, 7631746, 8188226, 8199403, 8595899 and 3 more]; SLC9A2 [PMID 2536298, 2581505, 7631746, 8188226, 8199403, 8595899 and 3 more]; SLC9A3 [PMID 2536298, 2581505, 7631746, 8188226, 8199403, 8595899 and 3 more].
GMPR2 controls consumption of guanosine 5'-monophosphate(2-) [PMID 218932, 8188226, 12009299, 16359702].
GMPR2 controls production of IMP(2-) [PMID 218932, 8188226, 12009299, 16359702]; ammonium [PMID 218932, 8188226, 12009299, 16359702].